Pathway figure: Role for the transcriptional activator ZRF1 in early metastatic events in breast cancer progression and endocrine resistance
Paper: Role for the transcriptional activator ZRF1 in early metastatic events in breast cancer progression and endocrine resistance. Aysegül Kaymak, et al. Oncotarget. 2018 Jun 19;9(47):28666-28690. PMC6033359, Figure 10
Possible Homo sapiens genes, matched automatically to the figure's text: PIK3R4, BCL2L2, BIRC3, PIK3CA, PIK3R5, BCL2, AKT2, PIK3R6, PIK3R3, BIRC5, PIK3CB, DNAJC2, PIK3CD, AKT3, AKT1, PIK3CG

Caption: ZRF1 plays an important role in the progression of breast invasive ductal carcinoma into a more aggressive form. A decrease in ZRF1 protein levels results in decreased cell adhesion and significantly increased cell invasion capacities in vitro. ZRF1 has both stimulating and inhibiting effects on single cell migration depending on the experimental approach. However, in conditions where cells are migrating as clusters, such as in wound healing, ZRF1 increases cell motility. Furthermore, ZRF1 depletion contributes to drug resistance by decreasing cell death levels by disrupting the balance between anti-apoptotic and pro-apoptotic genes and by promoting cell survival through the PI3K/AKT pathway.
